Relations of Homo sapiens ADCY7 in Recon X, through Pathway Commons
Pathway Commons derived these pairs by rule from the database's reactions. Any PMIDs belong to those reactions, and may not test the pair.

ADCY7 catalyses a step that follows the step catalysed by NME1 [PMID 1427768, 7860067, 7959689, 8076676, 10481931, 11299302 and 7 more]; NME1-NME2 [PMID 1427768, 7860067, 7959689, 8076676, 10481931, 11299302 and 7 more]; NME2 [PMID 1427768, 7860067, 7959689, 8076676, 10481931, 11299302 and 7 more]; NME3 [PMID 1427768, 7860067, 7959689, 8076676, 10481931, 11299302 and 7 more]; NME4 [PMID 1427768, 7860067, 7959689, 8076676, 10481931, 11299302 and 7 more]; NME5 [PMID 1427768, 7860067, 7959689, 8076676, 10481931, 11299302 and 7 more]; NME6 [PMID 1427768, 7860067, 7959689, 8076676, 10481931, 11299302 and 7 more]; NME7 [PMID 1427768, 7860067, 7959689, 8076676, 10481931, 11299302 and 7 more]; NUDT2 [PMID 1427768, 7767787, 7860067, 7959689, 8076676, 9479504 and 9 more]; PKLR [PMID 1427768, 1677768, 1896471, 2001286, 2040271, 2114169 and 40 more]; PKM [PMID 1427768, 1677768, 1854723, 1896471, 2001286, 2040271 and 41 more]; SGPL1 [PMID 1459, 1427768, 7860067, 7959689, 8076676, 8132483 and 11 more]; SLC25A19 [PMID 1427768, 7860067, 7959689, 8076676, 10481931, 11226231 and 8 more]; SLC25A4 [PMID 1427768, 1677768, 2001286, 2114169, 2648994, 3104109 and 39 more]; TMEM54 [PMID 1427768, 7860067, 7959689, 8076676, 10481931, 11299302 and 7 more].
ADCY7 catalyses a step that precedes the step catalysed by ABCC4 [PMID 1427768, 7860067, 7959689, 8076676, 10481931, 11299302 and 12 more]; PDE10A [PMID 1427768, 1677768, 2001286, 2114169, 3104109, 6328915 and 60 more]; PDE11A [PMID 1427768, 1677768, 2001286, 2114169, 3104109, 6328915 and 60 more]; PDE1B [PMID 1427768, 1677768, 2001286, 2114169, 3104109, 6328915 and 60 more]; PDE1C [PMID 1427768, 1677768, 2001286, 2114169, 3104109, 6328915 and 60 more]; PDE3A [PMID 1427768, 1677768, 2001286, 2114169, 3104109, 6328915 and 60 more]; PDE4A [PMID 1427768, 1677768, 2001286, 2114169, 3104109, 6328915 and 60 more]; PDE4B [PMID 1427768, 1677768, 2001286, 2114169, 3104109, 6328915 and 60 more]; PDE4D [PMID 1427768, 1677768, 2001286, 2114169, 3104109, 6328915 and 60 more]; PDE7B [PMID 1427768, 1677768, 2001286, 2114169, 3104109, 6328915 and 60 more]; PDE8B [PMID 1427768, 1677768, 2001286, 2114169, 3104109, 6328915 and 60 more].
ADCY7 controls consumption of ATP(4-) [PMID 1427768, 1677768, 2001286, 2114169, 3104109, 6328915 and 32 more].
ADCY7 controls production of 3',5'-cyclic AMP(1-) [PMID 1427768, 1677768, 2001286, 2114169, 3104109, 6328915 and 32 more].